A lipid-related gene of Rattus norvegicus (LIPID MAPS Proteome Database).

Similarity: Contains TLC (TRAM/LAG1/CLN8) domain
Subcellular Location: Nucleus .
KEGG pathways: Ceramide biosynthesis; Metabolic pathways; Sphingolipid metabolism; Sphingosine biosynthesis
Reactome pathways: Metabolism; Metabolism of lipids and lipoproteins; Sphingolipid de novo biosynthesis; Sphingolipid metabolism
GO function: DNA binding (IEA); sphingosine N-acyltransferase activity (IEA)
GO process: ceramide biosynthetic process (IEA)
GO component: endoplasmic reticulum (IEA); integral component of membrane (IEA); nucleus (IEA)
Domains: Homeobox domain; Homeodomain-like; Longevity assurance, LAG1/LAC1; TRAM/LAG1/CLN8 homology domain

Name of this entry: Cers4, ceramide synthase 4 (Rattus norvegicus).